abhydrolase domain-containing protein 12B
KEGG ortholog K13705
Symbol: ABHD12B
EC: 3.-.-.-

Functional classification
* KEGG Orthology (KO) > Brite Hierarchies > Protein families: metabolism > Peptidases and inhibitors
* Peptidases and inhibitors > Serine peptidases > Family S9: prolyl oligopeptidase family

Genes in model organisms
* Homo sapiens (human): ABHD12B
* Mus musculus (house mouse): Abhd12b
* Danio rerio (zebrafish): si:ch211-117n7.7
